Set: ROSETTE_LEAF
Species: Arabidopsis thaliana
Database: PlantGSEA
Description: PO:0000014 rosette leaf
Collection: other

Genes (363):
5PTASE11, AAO3, ADC2, AGB1, AGL19, AGL8, AGP17, ALMT12, ALPHA-VPE, AMI1, ARA12, ARC5, ARC6, ARI10, ARP6, AT1G15330, AT1G60990, AT2G31690, AT3G15356, AT4G12735, AT4G24310, AT5G42190, AT5G46090, ATB' GAMMA, AtIPCS1,
AtIPCS2, AtIPCS3, ATX2, AXR4, AXS1, BAK1, BAN, BAT1, BFT, BGAL1, BGAL12, BGAL2, BGAL3, BGAL4, BGAL5, BG_PPAP, BLI, BPM1, BPM2, BPM3, BPM4, BPM5, BPM6, BT1, BT2,
BT4, BT5, BTR1L, BZIP60, CAM2, CBSX4, CCA1, CDC2, CEP2, CEP3, CER1, CER3, CIPK7, CLH2, CLO4, COL9, COPT5, COW1, CPL3, CPR1, CSD1, CSD2, CST, CUL3, CUL4,
CXIP4, CYCB1;1, CYCD1;1, CYP707A2, CYP707A3, CYP707A4, CYP88A3, ddf2, DELTA-TIP, DGK7, DGL, DMP1, DMP2, DMP7, DREB26, DRIP1, DRIP2, DXR, EBF2, EMB269, EMB2729, EMB2757, EMB2773, EPF2, EVE1,
EXPA1, EXPA8, FBP7, FTSZ1-1, FTSZ2-1, FZR2, GA2, GA3OX1, GAMMA-TIP, GAMMA-VPE, GGP1, GGP3, GGPS1, GGR, GID1A, GID1B, GID1C, GIS, GLDP1, GLDP2, GOA, GRH1, GRP23, GRV2, GTG1,
GTG2, GTL1, HAM1, HAM2, HAM3, HB21, HB22, HB24, HB25, HB30, HB32, HB34, HIT1, HMA1, HMA4, HO2, HVA22A, HXK1, HXK2, HYL1, IAA30, IAA31, IAMT1, IP5PI, IRX12,
J3, JAR1, KAO2, KCO6, KCS1, KCS10, KCS11, KCS12, KCS13, KCS14, KCS16, KCS20, KCS3, KCS4, KCS8, KCS9, KNATM, LAC10, LAC11, LAC12, LAC17, LAC2, LAC5, LACS6, LACS7,
LARP1c, LCL1, LKP2, LOG1, LOG2, LOG3, LOG4, LOG5, LOG7, LOG8, LQY1, MAX2, MES17, MGT1, MGT10, MGT2, MGT3, MGT4, MGT6, MGT7, MGT9, MIPS1, MIPS2, MIPS3, MIR393a,
MIR393b, MIR396a, MIR396b, MIR398a, MIR398b, MIR398c, MIR417, MLO5, MLO6, MPK12, MPK18, MYB118, MYB3R-4, NAC036, NAC6, NANA, NDF5, NDR1, NFXL1, NHL1, NHL12, NHL2, NHL3, NHX4, NIP6;1,
NLA, NLP1, NOF1, NSP1, NTMC2T4, NUC, OXP1, PAT2, PC-MYB1, PCAP1, PCK1, PDIL1-1, PDIL1-2, PDIL1-3, PDIL1-4, PDIL1-5, PDIL1-6, PDIL2-2, PDIL2-3, PDIL5-2, PDIL5-3, PDIL5-4, PDV1, PDV2, PDX1.1,
PDX2, PEX14, PEX5, PEX7, PGLP1, PGLP2, PGR5, PHF1, PHS1, PIMT1, PIMT2, PLP3b, PMI1, PMI2, PNG1, POLH, PPa6, PPC1, PPC2, PPDK, PPT1, PTB1, PTB2, PWD, RAB1C,
RAP2.4, RDR1, RGXT1, RGXT2, RGXT3, RH36, RL3, RL4, RNEE/G, RNR2A, RRP41L, RSR4, RST1, RSW10, RWA2, SCAR2, SCD1, SDG2, SE, SEF, SERK4, SGF29a, SGF29b, SGR2, SGS3,
SHN1, SHV3, SK9, SKP1, SMT2, SMT3, SP1L2, SP1L3, SP1L4, SPL10, SPL11, SPL2, SPP, SPPL1, SPPL2, SPPL3, SPX1, SR, SRS5, SS1, STV1, SUF4, SULA, SUS1, SUS3,
SUS5, SVL2, SVR1, TAT7, TBP1, TED4, THE1, THIC, TIP3;1, TOC64-III, TOC64-V, TOC75-III, TOC75-IV, TOP1ALPHA, TOP1BETA, TPS1, TPS11, TPS7, TPS8, TSO2, UBP15, UBQ3, UCH1, UCH2, UGT71B6,
UNE5, USP, WAT1, WAV2, WOL, WOX4, XLG1, XLG2, XLG3, XXT5, YLS9, YUC4, ZAC
